Caption: The protective role of the SIRT pathway in aging and AD pathogenesis. Briefly, low energy-induced SIRT could deacetylate various downstream transcriptional factors including PGC1, FOXO, p53 or p65 to govern the biological processes including autophagy and apoptosis. Where indicated, red arrow indicates positive regulation, and black line suggests negative regulation.
Paper: Functional analyses of major cancer-related signaling pathways in Alzheimer’s disease etiology. Jianping Guo, et al. Biochim Biophys Acta. ;1868(2):341-358. PMC5675793, F4
Pathway figure: Protective role of the SIRT pathway in aging and AD pathogenesis
